Reaction catalysed:
- Preferential cleavage: hydrophobic, preferably aromatic, residues in P1 and P1' positions. Cleaves 1-Phe-|-Val-2, 4-Gln-|-His-5, 13-Glu-|-Ala-14, 14-Ala-|-Leu-15, 15-Leu-|-Tyr-16, 16-Tyr-|-Leu-17, 23-Gly-|-Phe-24, 24-Phe-|-Phe-25 and 25-Phe-|-Tyr-26 bonds in the B chain of insulin

Swiss-Prot proteins (22 in 14 organisms):
- Bos taurus (Bovine): PGA (P00792)
- Callithrix jacchus (White-tufted-ear marmoset) (Simia Jacchus): PGA (Q9N2D4)
- Canis lupus familiaris (Dog) (Canis familiaris): PGA (Q9GMY6)
- Gallus gallus (Chicken): PGA (P00793)
- Homo sapiens (Human): PGA3 (P0DJD8), PGA4 (P0DJD7), PGA5 (P0DJD9)
- Macaca fuscata fuscata (Japanese macaque): PGA (P03954), P27677, PGA (P27678)
- Macaca mulatta (Rhesus macaque): PGA (P11489)
- Mus musculus (Mouse): Pga5 (Q9D106)
- Oryctolagus cuniculus (Rabbit): P28712, P27821, P27822, P28713, P27823
- Rhinolophus ferrumequinum (Greater horseshoe bat): PGA (Q9GMY7)
- Sorex unguiculatus (Long-clawed shrew): PGA (Q9GMY8)
- Suncus murinus (Asian house shrew) (Musk shrew): PGA (P81497)
- Sus scrofa (Pig): PGA (P00791)
- Ursus thibetanus (Asiatic black bear) (Selenarctos thibetanus): PGA (P13636)

This is EC 3.4.23.1, pepsin A.
Other names: pepsin
Class: Hydrolases (EC 3.-.-.-) > Acting on peptide bonds (peptidases) (EC 3.4.-.-) > Aspartic endopeptidases (EC 3.4.23.-)
Comments:
- The predominant endopeptidase in the gastric juice of vertebrates, formed from pepsinogen A by limited proteolysis.
- Belongs to peptidase family A1.
- Formerly EC 3.4.4.1.
